EC 4.6.1.18: pancreatic ribonuclease (BRENDA) (part 4 of 9)
Variants in Bos taurus: C65A/C72A (loss of cysteines destabilizes regeneration pathway) [Iwaoka 1998]; C65S/C72S (loss of cysteines destabilizes regeneration pathway) [Iwaoka 1998]; V124A (C-terminus involved in the formation of disulfide bonds during refolding process) [Fujii 2000]; V124E (C-terminus involved in the formation of disulfide bonds during refolding process) [Fujii 2000]; V124G (C-terminus involved in the formation of disulfide bonds during refolding process) [Fujii 2000]; V124K (C-terminus involved in the formation of disulfide bonds during refolding process) [Fujii 2000]; V124L (C-terminus involved in the formation of disulfide bonds during refolding process) [Fujii 2000]; V124W (C-terminus involved in the formation of disulfide bonds during refolding process) [Fujii 2000]; F46A (mutant with adversely affected conformational stability and folding speed) [Kadonosono 2003]; F46L (mutant with adversely affected conformational stability and folding speed) [Kadonosono 2003]; F46V (mutant with adversely affected conformational stability and folding speed) [Kadonosono 2003]; N34A (unglycosylated mutant) [Chatani 2000]; F120A (with less thermal stability than the wild type enzyme) [Chatani 2001a]; F120G (with less thermal stability than the wild type enzyme) [Chatani 2001a]; F120L (with less thermal stability than the wild type enzyme) [Chatani 2001a]; F120W (with less thermal stability than the wild type enzyme) [Chatani 2001a]; D121A (with nearly the same Km value as the wild type enzyme but with lower hydrolytic activity) [Fujii 2002]; D121A/S123A/V124A (mutant in which all of the C-terminal four amino acid residues are replaced by alanine residues, with a final lower hydrolytic activity) [Fujii 2002]; D121E (with nearly the same Km value as the wild type enzyme but with with lower hydrolytic activity) [Fujii 2002]; D121K (with nearly the same Km value as the wild type enzyme but with with lower hydrolytic activity) [Fujii 2002]; DELTA121-124 (C-terminal deletion mutant, 14ºC less stable to thermal denaturation than the wild type enzyme) [Fujii 2002]; DELTA122-124 (C-terminal deletion mutant, 3-6ºC less stable to thermal denaturation than the wild type enzyme) [Fujii 2002]; DELTA123-124 (C-terminal deletion mutant, 3-6ºC less stable to thermal denaturation than the wild type enzyme) [Fujii 2002]; DELTA124 (C-terminal deletion mutant, 3-6ºC less stable to thermal denaturation than the wild type enzyme) [Fujii 2002]; G88R (mutant with similar thermal stability to wild type enzyme) [Klink 2000]
Variants in Bos taurus: A4C/G88R/V118C mutant, with a new disulfide bond that links the N and C termini, is more stable to thermal denaturation than wild type and G88R enzymes. The conformational stability of the C40A/G88R/C95A and C65A/C72A/G88R mutants is less than that of G88R. A4C/C65A/C72A/G88R/V118C mutant, with a new disulfide bond is more stable than C65A/C72A/G88R mutant [Klink 2000]; H119D (with little effect on thermal stability) [Tanimizu 2002]; H12D (with lower thermal stability than the wild type enzyme) [Tanimizu 2002]; H12E (with lower thermal stability than the wild type enzyme) [Tanimizu 2002]; F120A mutant with decreased activity [Chatani 2002]; F120G mutant with decreased activity [Chatani 2002]; F120W mutant with decreased activity [Chatani 2002]; A20P (thermodynamic and kinetic stability is similar to wild-type ribonuclease A. Mutation has no significant effect on the native conformation and catalytic activity) [K๖ditz 2004]; A20P/S21P (thermodynamic and kinetic stability is similar to wild-type ribonuclease A. Mutation has no significant effect on the native conformation and catalytic activity) [K๖ditz 2004]; F46Y (thermodynamic and kinetic stability of the mutant is greatly decreased. Mutation has no significant effect on the native conformation and catalytic activity) [K๖ditz 2004]; K31A/R33S (thermodynamic and kinetic stability of the mutant is greatly decreased. Mutation has no significant effect on the native conformation and catalytic activity) [K๖ditz 2004]; K31A/R33S/F46Y (thermodynamic and kinetic stability of the mutant is greatly decreased. Mutation has no significant effect on the native conformation and catalytic activity) [K๖ditz 2004]; L35A (thermodynamic and kinetic stability of the mutant is greatly decreased. Mutation has no significant effect on the native conformation and catalytic activity) [K๖ditz 2004]; L35A/F46Y (thermodynamic and kinetic stability of the mutant is greatly decreased. Mutation has no significant effect on the native conformation and catalytic activity) [K๖ditz 2004]; L35S (thermodynamic and kinetic stability of the mutant is greatly decreased. Mutation has no significant effect on the native conformation and catalytic activity) [K๖ditz 2004]; L35S/F46Y (thermodynamic and kinetic stability of the mutant is greatly decreased. Mutation has no significant effect on the native conformation and catalytic activity) [K๖ditz 2004]; N34D (thermodynamic and kinetic stability is similar to wild-type ribonuclease A. Mutation has no significant effect on the native conformation and catalytic activity) [K๖ditz 2004]
Variants in Bos taurus: S21L (thermodynamic and kinetic stability is similar to wild-type ribonuclease A. Mutation has no significant effect on the native conformation and catalytic activity) [K๖ditz 2004]; S21P (thermodynamic and kinetic stability is similar to wild-type ribonuclease A. Mutation has no significant effect on the native conformation and catalytic activity) [K๖ditz 2004]; P114G three hydrogen bonds and two bifurcated hydrogen bonds present in the cis wild-type structure are replaced by four hydrogen bonds and two bifurcated hydrogen bonds in the P114G structure [Schultz 2005]; cross-linking of enzyme or its covalently linked dimer to polyspermine using dimethyl suberimidate. The in vitro and in vivo cytotoxic activity of treated monomeric enzyme is not higher than that of free polyspermine, but dimeric suberimidate-treated enzyme proves to be a more efficient antitumor agent both in vitro and in vivo [Pouckova 2007]; I106A (detailed study on thermodynamic parameters) [Font 2006a]; I107A (detailed study on thermodynamic parameters) [Font 2006a]; I81A (detailed study on thermodynamic parameters) [Font 2006a]; series of mutations in residues V54, V57, I106 and V108 most critical for stability. Detailed study on thermodynamic parameters [Font 2006a]; V108A (detailed study on thermodynamic parameters) [Font 2006a]; V116A (detailed study on thermodynamic parameters) [Font 2006a]; V118A (detailed study on thermodynamic parameters) [Font 2006a]; V47A (detailed study on thermodynamic parameters) [Font 2006a]; V54A (detailed study on thermodynamic parameters) [Font 2006a]; V57A (detailed study on thermodynamic parameters) [Font 2006a]; V63A (detailed study on thermodynamic parameters) [Font 2006a]; Y115W (fluorescent enzyme variant) [Font 2006b]; use of gene duplication to generate tandem enzymes covalently bound by peptide linker. Tandemization has minor effects on the activity and stability in comparison to monomeric RNase A. Relative activity decreases by 10-50%, and melting temperature decreases by less than 2.5 K. Tandemization results in remarkable cytotoxicity, decreasing the IC50 values with K-562 cells to 0.070-0.013 mM [Leich 2006]; I106A (thermodynamic analysis of pressure-unfolding and kinetics for positive pressure-jumps) [Font 2006c]; I107A (thermodynamic analysis of pressure-unfolding and kinetics for positive pressure-jumps) [Font 2006c]; I81A (thermodynamic analysis of pressure-unfolding and kinetics for positive pressure-jumps) [Font 2006c]
Variants in Bos taurus: V108A (thermodynamic analysis of pressure-unfolding and kinetics for positive pressure-jumps) [Font 2006c]; V47A (thermodynamic analysis of pressure-unfolding and kinetics for positive pressure-jumps) [Font 2006c]; V54A (thermodynamic analysis of pressure-unfolding and kinetics for positive pressure-jumps) [Font 2006c]; V57A (thermodynamic analysis of pressure-unfolding and kinetics for positive pressure-jumps) [Font 2006c]; H12K/H119Q (0.007% of wild-type activity) [Moussaoui 2007]; K7H/R10H (17% of wild-type activity, introduction of a putative new catalytic site resulting in increase in exonucleolytic activity) [Moussaoui 2007]; K7H/R10H/H12K/H119Q (9% of wild-type activity due to suppression of native active site, increase in exonucleolytic activity) [Moussaoui 2007]; construction of enzyme dimer composed of monomeric units covalently linked by a single amide bond between the side-chains of residues K66 and E9 by incubation of a lyophilized preparation of enzyme under vacuum at 85°C. Procedure does not induce a significant conformational change, dimer shows an 2fold increase in activity over monomeric enzyme and is not inhibited by the cellular ribonuclease inhibitor protein [Simons 2007]; V43C/R85C (crystallization data. Residues V43 and R85 are not involved in the folding/unfolding transition states ensemble) [Pradeep 2007]; L35M (unchanged in respect to folding and stability, but with enhanced glycosylation) [Gautschi 2008]; K31C/S32C/A20S/A19P/T17N/S16G (dimeric variant) [Merlino 2009a]; Q28L/K31C/S32C (dimeric variant) [Merlino 2009a]; Q28L/K31C/S32C/A19P (dimeric variant) [Merlino 2009a]; A4C/V118C (site-directed mutagenesis) [Pecher 2009]; H105C/V124C (site-directed mutagenesis) [Pecher 2009]; I107C/A122C (site-directed mutagenesis) [Pecher 2009]; M30C/N44C (site-directed mutagenesis) [Pecher 2009]; R10C/R33C (site-directed mutagenesis) [Pecher 2009]; V43C/R85C (site-directed mutagenesis) [Pecher 2009]; K31C/S32C (site-directed mutagenesis, very poor cytotoxic activity) [Ercole 2009]; K31C/S32C/S16G/T17N/A19P/A20S (site-directed mutagenesis, very poor cytotoxic activity) [Ercole 2009]; K31C/S32C/S16G/T17N/A19P/A20S/S80R (site-directed mutagenesis, very poor cytotoxic activity) [Ercole 2009]; K31C/S32C/S80R (site-directed mutagenesis, very poor cytotoxic activity) [Ercole 2009]; D53A (slight stabilization, increases the helix propensity of alpha-helix 3) [Vila 2009]; F120A (destabilization) [Vila 2009]; F46A (equivalent destabilization for F46A and F46L variants) [Vila 2009]
Variants in Bos taurus: F46L (equivalent destabilization for F46A and F46L variants) [Vila 2009]; F8A (substitution of Phe8 results in a recombinant variant significantly destabilized) [Vila 2009]; F8L (substitution of Phe8 results in a recombinant variant significantly destabilized) [Vila 2009]; K7A (slight stabilization, increases the helix propensity of alpha-helix 1) [Vila 2009]; L35A (less destabilizing than M30A substitution) [Vila 2009]; L51A (shortening the side chain of the hydrophobic solvent-exposed residue Leu51 to Ala has almost no effect in the stability of ribonuclease A) [Vila 2009]; M13A (critical position for the ribonuclease A stability) [Vila 2009]; M30A (critical position for the ribonuclease A stability) [Vila 2009]; M79A (a minor role in the stabilization of the protein) [Vila 2009]; Q28A (promotes an increase in the helix propensity, from 0.99 in the wild-type to 1.5) [Vila 2009]; T87A (no effect in the protein stability) [Vila 2009]; V43A (substitution of the hydrophobic residue valin 43 by alanin results in an increase in the global stability of the ribonuclease A structure of 4.02 kJ/mol in free energy) [Vila 2009]; Y25A (critical position for the ribonuclease A stability) [Vila 2009]; Y25F (decreases the stability of the enzyme by 7.41 kJ/mol) [Vila 2009]; Y73A (a minor role in the stabilization of the protein) [Vila 2009]; Y97A (substitution of Tyr97 results in a variant significantly destabilized) [Vila 2009]; Y97L (substitution of Tyr97 results in a variant significantly destabilized) [Vila 2009]; I106A (site-directed mutagenesis) [Kurpiewska 2009]; I81A (site-directed mutagenesis) [Kurpiewska 2009]; the structure of bovine pancreatic ribonuclease A variants V47A, V54A, V57A, I81A, I106A, and V108A is solved at 1.4-2.0 A resolution and compared with the structure of wild-type protein. The introduced mutations have only minor influence on the global structure of ribonuclease A. The structural changes have individual character that depends on the localization of mutated residue, however, they seem to expand from mutation site to the rest of the structure. Analysis of the difference distance matrices reveal that the ribonuclease A molecule is organized into five relatively rigid subdomains with individual response to mutation [Kurpiewska 2009]; V108A (site-directed mutagenesis) [Kurpiewska 2009]; V47A (site-directed mutagenesis) [Kurpiewska 2009]; V54A (site-directed mutagenesis) [Kurpiewska 2009]; V57A (site-directed mutagenesis) [Kurpiewska 2009]
Variants in Bos taurus: T17A (site-directed mutagenesis, the mutant shows reduced affinity and binding to inhibitor 3'-CMP compared to the wild-type enzyme, kinetics, and conformational exchange motions, overview) [Doucet 2011]; T82A (site-directed mutagenesis, the mutant shows reduced affinity and binding to inhibitor 3'-CMP compared to the wild-type enzyme, kinetics, and conformational exchange motions, overview) [Doucet 2011]; E9A (site-directed mutagenesis) [Vottariello 2010]; K66A (site-directed mutagenesis, no intramolecular bonds form in the K66A variant) [Vottariello 2010]; N113S (the mutant N113S is more prominent in the Golgi than wild-type bovine RNase, which is mainly present in the endoplasmic reticulum) [Geiger 2011]; substitution of P114 with residues that strongly prefer a trans peptide bond, like Ala, Gly, results in significant population of the C-terminal domain-swapped dimer under near-physiological conditions of pH 8.0 and 37°C. This is in stark contrast to dimerization of wild-type RNase A, which requires incubation under extreme conditions such as lyophilization from acetic acid or elevated temperature [Miller 2010]; P114A (site-directed mutagenesis, the mutant adopts a trans conformation in contrast to the wild-type which shows a cis conformation) [Miller 2010]; P114G (site-directed mutagenesis, the mutant adopts a trans conformation in contrast to the wild-type which shows a cis conformation) [Miller 2010]; C40A/C95A (comparison of mutant crystal structure, PDB ID 1A5P, with the wild-type structure, PBD ID 1FS3) [Graham 2011]; H12A (comparison of mutant crystal structure, PDB ID 1C9V, with the wild-type structure, PBD ID 1FS3) [Graham 2011]; K7A/R10A/K66A (comparison of mutant crystal structure, PDB ID 3RSK, with the wild-type structure, PBD ID 1FS3) [Graham 2011]; H119A (active-site mutation) [Miller 2011]; H119A/P114G (site-directed mutagenesis) [Miller 2011]; H119A/P93A (site-directed mutagenesis) [Miller 2011]; two RNase A variants, P114G and P93A, have the same global stability yet very different domain-swapping propensity, differences in protection factors suggest differential local dynamics [Miller 2011]; P114G (site-directed mutagenesis, the mutant adopts a trans conformation in contrast to the wild-type who shows a cis conformation. The P114G mutant readily domain swaps under physiological conditions in contrast to the wild-type enzyme. The P114G variant has decreased protection from hydrogen exchange compared to the wild-type protein near the C-terminal hinge region. Structure of RNase A P114G with HX fluctuation, overview) [Miller 2011]
Variants in Bos taurus: P93A (site-directed mutagenesis) [Miller 2011]; G38K (the mutant is more basic and interacts more strongly with the acidic membrane of cancer cells compared to the wild-type enzyme) [Fiorini 2014]; P114A (site-directed mutagenesis, the mutation at the C-terminus affects the capability of the N-terminal alpha-helix to swap and the stability of both dimeric forms) [Merlino 2012]; N121X (L-alpha-Asp at position 121 in RNase A is replaced by L-beta-, D-alpha-, and D-beta-Asp. The objective aspartic acid at position 121 is located near the active site and related to RNA cleavage. The RNase A with L-alpha-Asp at position 121 shows a normal activity. The catalytic activity of L-beta-, D-alpha-, and D-beta-Asp-containing RNase A is markedly decreased) [Sakaue 2017]
Subunits in Bos taurus: dimer (2 * 14000, seminal plasma, SDS-PAGE under reducing conditions) [Leone 1977]; monomer [Weickmann 1981, Lopez-Alonso 2010, Geiger 2011, Fiorini 2014, Merlino 2012]; monomer (1 * 13683, pancreas) [Moore 1973]; dimer [Liu 1998]; dimer (gel filtration) [Sorrentino 2000]; protein disulfide isomerase acts both as chaperone and an oxidase during the folding of enzyme. Protein disulfide isomerase catalyzes the conversion of the kinetically trapped enzyme intermediates, des-[26-84] and des-[58-110], by re-shuffling them into the on-pathway intermediate, des-[40-95], and the formation of the native protein [Shin 2002]; enzyme aggregates to form various types of catalytically active oligomers during lyophilization from aqueous acetic acid solution. Each oligomeric species is present in at least two conformational isomers. The review briefly describes the structures of the main oligomers of RNase A, and their principal functional and biological properties [Libonati 2004]; by lyophilization from 40% acetic acid solutions, bovine pancreatic ribonuclease A forms three-dimensional domain-swapped dimers, trimers, and tetramers. Each oligomeric species consists of at least two conformers, one less basic, one more basic. Identification of a fifth tetramer, pentamers and hexamers, and detection of trace heptameric, octameric and nonameric species [Gotte 2006]; dimer (two distinct dimeric forms. In one dimer (AA-CS), the two monmomers swap the C-terminal beta-strand (residues 116-124), while in the other (AA-NS) the two monomers mutually exchange the N-terminal alpha-helix) [Bucci 2005]; aggregation of RNaseA might be initiated by hydrophobic interactions, controlled by oligomerization and mediated by electrostatic interactions [Yan 2006]; dimer (BS-RNase is covalent dimer with two intersubunit disulfide bridges between Cys31 of one chain and Cys32 of the second and vice versa. The native enzyme is an equilibrium mixture of two isomers, MxM and M=M. In the former the two subunits swap their N-terminal helices. In the reducing environment of cytosol, M=M dissociates into monomers, which are strongly inhibited by ribonuclease protein inhibitor, wheras MxM remains as a non-covalent dimer which evades ribonuclease protein inhibitor) [Sica 2004]; lyophilization of enzyme from 40% acetic acid solution leads to formation of several three-dimensional domain-swapped oligomers, dimers, trimers, tetramers, pentamers. Hexamers, and traces of high-order oligomers. Modeling of tetrameric structure and of larger multimers [Cozza 2008]
Subunits in Bos taurus: comparison of folding kinetics with Rana pipiens' onconase and bovine angiogenin at pH 8.0 and 15°C. Direct correlation between the number of cis-prolyl bonds in a native protein and the complexity with which it folds via slower phases [Pradeep 2006]; lyophilization of enzyme from 50% acetic acid solution leads to formation of two dimers and several oligomeric forms. Study on relationship between surface histidine topography in oligomeric forms and catalytic property. Comparison with seminal ribonucleases. Oligomerization also results in modification of the affinity toward the immobilized transition-metal chelate iminodiacetic acid-Cu(II) [Anissimova 2006]; More the chemical conjugation of polyethylene glycol to the RNase A C-dimer, and to two trimers, decreases the aspermatogenic activity of the oligomers while increasing their inhibitory activity on the growth of human UB900518 amelanotic melanoma transplanted in athymic nude mice. The conjugated RNase A oligomers are devoid of any embryotoxic activity [Pouckova 2006]; construction of enzyme dimer composed of monomeric units covalently linked by a single amide bond between the side-chains of residues K66 and E9 by incubation of a lyophilized preparation of enzyme under vacuum at 85°C. Dimer exhibits a twofold increase in activity over monomeric enzyme and is not inhibited by the cellular ribonuclease inhibitor protein [Simons 2007]; dimer (engineered proteins) [Merlino 2009a]; oligomers have similar thermal stability to that of monomeric enzyme, suggesting that the main limiting factor in RNase A stability is the tertiary, rather than quaternary structure [Pearce 2009]; dimer (swapping keeps the dimeric structure stable even in the reducing cytosolic environment) [Ercole 2009]; oligomer (ribonuclease A can form a series of 3D domain swapped oligomers by exchanging the N-terminal alpha-helix or the C-terminal beta-strand or both. These oligomers have additional biological and enzymatic activities that the monomeric protein lacks. Ribonuclease A oligomerization is induced by 40% acetic acid, which has been assumed to mildly unfold the protein by detaching the terminal segments and consequently facilitating intersubunit swapping, once the acetic acid is removed by lyophilization and the protein is redissolved in a benign buffer) [Lopez-Alonso 2010]; ribonuclease A is capable of forming amyloid-like fibrils, the protein is used as a model system to validate fibrillogenic predictions by a 3D profile method based on the crystal structure of the segment NNQQNYand it is demonstrated that a specific residue order is required for fiber formation [Goldschmidt 2010]
Subunits in Bos taurus: dimer (besides dimers, also trimers and higher oligomers can be identified among the products of the covalently linking reaction, and the zero-length dimers appear not to be a unique species, but heterogeneous, overview. Quantification of the zero-length oligomers) [Vottariello 2010]; the secreted RNase in the bovine pancreas is mainly monomeric, whereas the enzyme present in the cells also contains 20% dimers [Geiger 2011]; monomer (primarily) [Miller 2011]; dimer (constituted by two identical subunits covalently bound through two antiparallel disulfide bridges) [Fiorini 2014]; native RNase A can be induced to form various N- or C-terminal domain-swapped dimers, trimers, and larger oligomers, all reconstituting the active site and augmenting the enzymatic activity against dsRNA with respect to the native monomer. RNase A oligomers can also acquire cytotoxic activity both in vitro and in vivo [Fiorini 2014]; oligomer (the enzyme can oligomerize through the 3D domain swapping of both N- and C-termini, and its multimers is enzymatically and biologically more active than the native dimer) [Fiorini 2014]; dimer (dimerization of the P114A mutant enzyme is dimerization is carried out through lyophilization from 40% acetic acid, the mutant efficiently oligomerizes under these conditions, the dimers are separated by gel filtration and ion exchange chromatography) [Merlino 2012]; bovine pancreatic ribonuclease is able to swap the N-terminal alpha-helix (residues 1-13) and/or the C-terminal beta-strand (residues 116-124), forming a variety of oligomers, including two different dimers. Cis-trans isomerization of the Asn113-Pro114 peptide group is observed when the protein formed the C-terminal swapped dimer. Importance of the hydration shell in determining the cross-talk between the chain termini in the swapping process of RNase A [Merlino 2012]; More the reaction between cis-diamminedichloroplatinum(II), cisplatin, a common anticancer drug, and bovine pancreatic ribonuclease, induces extensive protein aggregation, leading to the formation of one dimer, one trimer and higher oligomers whose yields depend on cisplatin/protein ratio. Structural and functional properties of the purified platinated species, together with their spontaneous dissociation and thermally induced denaturation, have been characterized. Platinated species preserve a significant, although reduced, ribonuclease activity. The high resistance of the dimers against dissociation and the different thermal unfolding profiles suggest a quaternary structure different from those of the well-known swapped dimers of RNase A [Picone 2015]

References:
[Leone 1977] Leone, E.; D'Alessio, G.; Biochem. Soc. Trans. 5, 466-470 (1977) Structure and properties of seminal ribonuclease
[Weickmann 1981] Weickmann, J.L.; Elson, M.; Glitz, D.G. Purification and characterization of human pancreatic ribonuclease (1981), Biochemistry, 20, 1272-1278.
[Moore 1973] Moore, S.; Stein, W.H. Chemical structures of pancreatic ribonuclease and deoxyribonuclease (1973), Science, 180, 458-464.
[Iwaoka 1998] Iwaoka, M.; Juminaga, D.; Scheraga, H.A. Regeneration of three-disulfide mutants of bovine pancreatic ribonuclease A missing the 65-72 disulfide bond: characterization of a minor folding pathway of ribonuclease A and kinetic roles of Cys65 and Cys72 (1998), Biochemistry, 37, 4490-4501.
[Liu 1998] Liu, Y.; Hart, P.J.; Schlunegger, M.P.; Eisenberg, D. The crystal structure of a 3D domain-swapped dimer of RNase A at a 2.1-A resolution (1998), Proc. Natl. Acad. Sci. USA, 95, 3437-3442.
[Fujii 2000] Fujii, T.; Doi, Y.; Ueno, H.; Hayashi, R. Effect of mutagenic replacement of the carboxyl terminal amino acid, val124, on the properties and regeneration of bovine pancreatic ribonuclease A (2000), J. Biochem., 127, 877-881.
[Kadonosono 2003] Kadonosono, T.; Chatani, E.; Hayashi, R.; Moriyama, H.; Ueki, T. Minimization of cavity size ensures protein stability and folding: structures of Phe46-replaced bovine pancreatic RNase A (2003), Biochemistry, 42, 10651-10658.
[Chatani 2000] Chatani, E.; Tanimizu, N.; Ueno, H.; Hayashi, R. Expression of soluble bovine pancreatic ribonuclease A in Pichia pastoris and its purification and characterization (2000), Biosci. Biotechnol. Biochem., 64, 2437-2444.
[Sorrentino 2000] Sorrentino, S.; Barone, R.; Bucci, E.; Gotte, G.; Russo, N.; Libonati, M.; D'Alessio, G.; FEBS Lett. 466, 35-39 (2000) The two dimeric forms of RNase A
[Shin 2002] Shin, H.C.; Song, M.C.; Scheraga, H.A. Effect of protein disulfide isomerase on the rate-determining steps of the folding of bovine pancreatic ribonuclease A (2002), FEBS Lett., 521, 77-80.
[Chatani 2001a] Chatani, E.; Tanimizu, N.; Ueno, H.; Hayashi, R. Structural and functional changes in bovine pancreatic ribonuclease A by the replacement of Phe120 with other hydrophobic residues (2001), J. Biochem., 129, 917-922.
[Fujii 2002] Fujii, T.; Ueno, H.; Hayashi, R. Significance of the four carboxyl terminal amino acid residues of bovine pancreatic ribonuclease A for structural folding (2002), J. Biochem., 131, 193-200.
[Klink 2000] Klink, T.A.; Raines, R.T. Conformational stability is a determinant of ribonuclease A cytotoxicity (2000), J. Biol. Chem., 275, 17463-17467.
[Tanimizu 2002] Tanimizu, N.; Ueno, H.; Hayashi, R. Replacement of His12 or His119 of bovine pancreatic ribonuclease A with acidic amino acid residues for the modification of activity and stability (2002), J. Biosci. Bioeng., 94, 39-44.
[Chatani 2002] Chatani, E.; Hayashi, R.; Moriyama, H.; Ueki, T. Conformational strictness required for maximum activity and stability of bovine pancreatic ribonuclease A as revealed by crystallographic study of three Phe120 mutants at 1.4 A resolution (2002), Protein Sci., 11, 72-81.
[Libonati 2004] Libonati, M.; Gotte, G. Oligomerization of bovine ribonuclease A: structural and functional features of its multimers (2004), Biochem. J., 380, 311-327.
[Gotte 2006] Gotte, G.; Laurents, D.V.; Libonati, M. Three-dimensional domain-swapped oligomers of ribonuclease A: identification of a fifth tetramer, pentamers and hexamers, and detection of trace heptameric, octameric and nonameric species (2006), Biochim. Biophys. Acta, 1764, 44-54.
[Bucci 2005] Bucci, E.; Vitagliano, L.; Barone, R.; Sorrentino, S.; D'Alessio, G.; Graziano, G. On the thermal stability of the two dimeric forms of ribonuclease A (2005), Biophys. Chem., 116, 89-95.
[Yan 2006] Yan, Y.B.; Zhang, J.; He, H.W.; Zhou, H.M. Oligomerization and aggregation of bovine pancreatic ribonuclease A: characteristic events observed by FTIR spectroscopy (2006), Biophys. J., 90, 2525-2533.
[K๖ditz 2004] K๖ditz, J.; Ulbrich-Hofmann, R.; Arnold, U. Probing the unfolding region of ribonuclease A by site-directed mutagenesis (2004), Eur. J. Biochem., 271, 4147-4156.
[Sica 2004] Sica, F.; Di Fiore, A.; Merlino, A.; Mazzarella, L. Structure and stability of the non-covalent swapped dimer of bovine seminal ribonuclease: an enzyme tailored to evade ribonuclease protein inhibitor (2004), J. Biol. Chem., 279, 36753-36760.
[Schultz 2005] Schultz, D.A.; Friedman, A.M.; White, M.A.; Fox, R.O. The crystal structure of the cis-proline to glycine variant (P114G) of ribonuclease A (2005), Protein Sci., 14, 2862-2870.
[Pouckova 2007] Pouckova, P.; Morbio, M.; Vottariello, F.; Laurents, D.V.; Matousek, J.; Soucek, J.; Gotte, G.; Donadelli, M.; Costanzo, C.; Libonati, M. Cytotoxicity of polyspermine-ribonuclease A and polyspermine-dimeric ribonuclease A (2007), Bioconjug. Chem., 18, 1946-1955.
[Font 2006a] Font, J.; Benito, A.; Torrent, J.; Lange, R.; Ribo, M.; Vilanova, M. Pressure- and temperature-induced unfolding studies: thermodynamics of core hydrophobicity and packing of ribonuclease A (2006), Biol. Chem., 387, 285-296.
[Font 2006b] Font, J.; Torrent, J.; Ribo, M.; Laurents, D.V.; Balny, C.; Vilanova, M.; Lange, R. Pressure-jump-induced kinetics reveals a hydration dependent folding/unfolding mechanism of ribonuclease A (2006), Biophys. J., 91, 2264-2274.
[Cozza 2008] Cozza, G.; Moro, S.; Gotte, G. Elucidation of the ribonuclease A aggregation process mediated by 3D domain swapping: a computational approach reveals possible new multimeric structures (2008), Biopolymers, 89, 26-39.
[Pradeep 2006] Pradeep, L.; Shin, H.C.; Scheraga, H.A. Correlation of folding kinetics with the number and isomerization states of prolines in three homologous proteins of the RNase family (2006), FEBS Lett., 580, 5029-5032.
[Leich 2006] Leich, F.; Koeditz, J.; Ulbrich-Hofman, R.; Arnold, U. Tandemization endows bovine pancreatic ribonuclease with cytotoxic activity (2006), J. Mol. Biol., 358, 1305-1313.
[Anissimova 2006] Anissimova, M.V.; Baek, W.O.; Varlamov, V.P.; Mrabet, N.T.; Vijayalakshmi, M.A. Natural and chemically induced oligomeric ribonucleases: structural study by immobilized metal ion affinity electrophoresis and their functional relationship (2006), J. Mol. Recognit., 19, 287-298.
[Pouckova 2006] Pouckova, P.; Skvor, J.; Gotte, G.; Vottariello, F.; Slavik, J.T.; Matousek, J.; Laurents, D.V.; Libonati, M.; Soucek, J. Some biological actions of PEG-conjugated RNase A oligomers (2006), Neoplasma, 53, 79-85.
[Font 2006c] Font, J.; Benito, A.; Lange, R.; Ribo, M.; Vilanova, M. The contribution of the residues from the main hydrophobic core of ribonuclease A to its pressure-folding transition state (2006), Protein Sci., 15, 1000-1009.
[Moussaoui 2007] Moussaoui, M.; Cuchillo, C.M.; Nogues, M.V. A phosphate-binding subsite in bovine pancreatic ribonuclease A can be converted into a very efficient catalytic site (2007), Protein Sci., 16, 99-109.
[Simons 2007] Simons, B.L.; Kaplan, H.; Fournier, S.M.; Cyr, T.; Hefford, M.A. A novel cross-linked RNase A dimer with enhanced enzymatic properties (2007), Proteins, 66, 183-195.
[Pradeep 2007] Pradeep, L.; Kurinov, I.; Ealick, S.E.; Scheraga, H.A. Implementation of a k/k(0) method to identify long-range structure in transition states during conformational folding/unfolding of proteins (2007), Structure, 15, 1178-1189.
[Gautschi 2008] Gautschi, M.; Beintema, J.J. Selection against glycosylation in ruminant pancreatic ribonucleases by replacements in the ancestral carbohydrate attachment site (2008), Biochem. Genet., 46, 446-450.
[Merlino 2009a] Merlino, A.; Krauss, I.R.; Perillo, M.; Mattia, C.A.; Ercole, C.; Picone, D.; Vergara, A.; Sica, F. Towards an antitumor form of bovine pancreatic ribonuclease: The crystal structure of three non-covalent dimeric mutants (2009), Biopolymers, 91, 1029-1037.
[Pearce 2009] Pearce, F.G.; Griffin, M.D.; Gerrard, J.A. Does domain swapping improve the stability of RNase A? (2009), Biochem. Biophys. Res. Commun., 382, 114-118.
[Pecher 2009] Pecher, P.; Arnold, U. The effect of additional disulfide bonds on the stability and folding of ribonuclease A (2009), Biophys. Chem., 141, 21-28.
[Ercole 2009] Ercole, C.; Colamarino, R.A.; Pizzo, E.; Fogolari, F.; Spadaccini, R.; Picone, D. Comparison of the structural and functional properties of RNase A and BS-RNase: a stepwise mutagenesis approach (2009), Biopolymers, 91, 1009-1017.
[Vila 2009] Vila, R.; Benito, A.; Ribo, M.; Vilanova, M. Mapping the stability clusters in bovine pancreatic ribonuclease A (2009), Biopolymers, 91, 1038-1047.
[Lopez-Alonso 2010] Lopez-Alonso, J.P.; Bruix, M.; Font, J.; Ribo, M.; Vilanova, M.; Jimenez, M.A.; Santoro, J.; Gonzalez, C.; Laurents, D.V. NMR spectroscopy reveals that RNase A is chiefly denatured in 40% acetic acid: implications for oligomer formation by 3D domain swapping (2010), J. Am. Chem. Soc., 132, 1621-1630.
[Goldschmidt 2010] Goldschmidt, L.; Teng, P.K.; Riek, R.; Eisenberg, D. Identifying the amylome, proteins capable of forming amyloid-like fibrils (2010), Proc. Natl. Acad. Sci. USA, 107, 3487-3492.
[Kurpiewska 2009] Kurpiewska, K.; Font, J.; Ribo, M.; Vilanova, M.; Lewi?ski, K. X-ray crystallographic studies of RNase A variants engineered at the most destabilizing positions of the main hydrophobic core: further insight into protein stability (2009), Proteins, 77, 658-669.
[Doucet 2011] Doucet, N.; Khirich, G.; Kovrigin, E.L.; Loria, J.P. Alteration of hydrogen bonding in the vicinity of histidine 48 disrupts millisecond motions in RNase A (2011), Biochemistry, 50, 1723-1730.
[Vottariello 2010] Vottariello, F.; Costanzo, C.; Gotte, G.; Libonati, M. Zero-length dimers of ribonuclease A: further characterization and no evidence of cytotoxicity (2010), Bioconjug. Chem., 21, 635-645.
[Geiger 2011] Geiger, R.; Gautschi, M.; Thor, F.; Hayer, A.; Helenius, A. Folding, quality control, and secretion of pancreatic ribonuclease in live cells (2011), J. Biol. Chem., 286, 5813-5822.
[Miller 2010] Miller, K.H.; Karr, J.R.; Marqusee, S. A hinge region cis-proline in ribonuclease A acts as a conformational gatekeeper for C-terminal domain swapping (2010), J. Mol. Biol., 400, 567-578.
[Graham 2011] Graham, D.; Greminger, J. On the information expressed in enzyme structure: more lessons from ribonuclease A (2011), Mol. Divers., 15, 769-779.
[Miller 2011] Miller, K.H.; Marqusee, S. Propensity for C-terminal domain swapping correlates with increased regional flexibility in the C-terminus of RNase A (2011), Protein Sci., 20, 1735-1744.
[Fiorini 2014] Fiorini, C.; Gotte, G.; Donnarumma, F.; Picone, D.; Donadelli, M. Bovine seminal ribonuclease triggers Beclin1-mediated autophagic cell death in pancreatic cancer cells (2014), Biochim. Biophys. Acta, 1843, 976-984.
[Merlino 2012] Merlino, A.; Picone, D.; Ercole, C.; Balsamo, A.; Sica, F. Chain termini cross-talk in the swapping process of bovine pancreatic ribonuclease (2012), Biochimie, 94, 1108-1118.
[Sakaue 2017] Sakaue, H.; Kinouchi, T.; Fujii, N.; Fujii, N.; Takata, T. Isomeric replacement of a single aspartic acid induces a marked change in protein function the example of ribonuclease A (2017), ACS Omega, 2, 260-267 .
[Picone 2015] Picone, D.; Donnarumma, F.; Ferraro, G.; Russo Krauss, I.; Fagagnini, A.; Gotte, G.; Merlino, A. Platinated oligomers of bovine pancreatic ribonuclease Structure and stability (2015), J. Inorg. Biochem., 146, 37-43 .